nitric oxide biosynthesis II (mammals)

Organisms with evidence: Homo sapiens
Source: MetaCyc

Identifier: PWY-4983
Synonyms: L-citrulline-NO cycle; L-citrulline-nitric oxide cycle
Pathway class: Nitric Oxide Biosynthesis
Part of: superpathway of L-citrulline metabolism
Expected taxonomic range: Metazoa
References: PMID 7628352, 7511585, 2236071, 8576237, 7507106, 9098009, 9575812, 10409134, 8545001, 1731766, 11072090

Summary:
Nitric oxide (NO) plays an important role in cell signaling in the nervous system, and is implicated in synaptic plasticity. It also participates in the immunologic response to infection. In the vasculature NO relaxes smooth muscle and inhibits platelet and leukocyte adhesion.

NO is synthesized from arginine by nitric oxide synthase (NOS), generating L-citrulline as a by-product. NO production is absolutely dependent on arginine availability. Arginine can be provided either by exogenous sources (via blood circulation) or by the citrulline-NO cycle. In this cycle, arginine is used by NOS forming NO and citrulline, and then regenerated from citrulline by the combined action of the enzymes argininosuccinate synthase and argininosuccinate lyase.

The citrulline-NO cycle functions in many different types of cells. It has been demonstrated in endothelial cells [PMID 2236071], macrophages [PMID 1731766], and the peripheral nervous system, including canine enteric neurons [PMID 8545001], opossum internal anal sphincter [PMID 9098009] and canine esophageal sphincter [PMID 9575812].

The different enzymes of this cycle are coregulated. Coregulation of iNOS and argininosuccinate synthase has been shown in activated murine macrophage-like cells [PMID 7507106], in vascular smooth muscle cells [PMID 7511585], in in vivo-activated rat and mouse macrophages [PMID 8576237, 10409134], and in rodent and human pancreatic β-cells [PMID 7628352]. In addition, a coinduction of iNOS, argininosuccinate synthase and argininosuccinate lyase has been demonstrated PC12 cells [PMID 11072090].

Steps:
1. L-aspartate + L-citrulline + ATP => H+ + L-arginino-succinate + diphosphate + AMP (EC 6.3.4.5; ARGSUCCINSYN-RXN)
   enzyme: arginosuccinate synthetase, gene not recorded
   enzyme: argininosuccinate synthase [Homo sapiens], encoded by ASS1 (P00966); activated by Mg2+ (allosteric); located in cytoplasm
   enzyme: argininosuccinate synthase, gene not recorded (protein ArgG)
   enzyme: arginosuccinate synthetase [Bacillus subtilis], encoded by argG
   enzyme: arginosuccinate synthetase [Saccharomyces cerevisiae], encoded by ARG1
   follows step 3
2. L-arginino-succinate <=> L-arginine + fumarate (EC 4.3.2.1; ARGSUCCINLYA-RXN)
   enzyme: argininosuccinase, gene not recorded
   enzyme: argininosuccinate lyase [Homo sapiens], encoded by ASL (P04424); located in cytoplasm
   enzyme: argininosuccinate lyase [Escherichia coli], encoded by argH (b3960); activated by Ni2+, Co2+; inhibited by a sulfhydryl reagent, Zn2+; located in cytosol
   enzyme: argininosuccinate lyase, gene not recorded
   enzyme: argininosuccinate lyase [Bacillus subtilis], encoded by argH
   enzyme: argininosuccinate lyase [Saccharomyces cerevisiae], encoded by ARG4
3. 2 L-arginine + 3 NADPH + H+ + 4 oxygen => 2 L-citrulline + 2 nitric oxide + 3 NADP+ + 4 H2O (EC 1.14.13.39; NITRIC-OXIDE-SYNTHASE-RXN)
   enzyme: nitric-oxide synthase [Homo sapiens], encoded by NOS3 (P29474); cofactors: heme b, a tetrahydrobiopterin, a thiol, Ca2+; inhibited by L-NG-methylarginine (competitive), N-nitro-L-arginine (competitive)
   enzyme: nitric-oxide synthase [Homo sapiens], encoded by NOS1 (P29475); cofactors: heme b, a tetrahydrobiopterin, a thiol, Ca2+; inhibited by N-nitro-L-arginine (competitive)
   enzyme: nitric oxide synthase, gene not recorded
   enzyme: nitric oxide synthase [Homo sapiens], encoded by NOS2 (P35228); cofactors: heme b, a tetrahydrobiopterin, a thiol, FMN; inhibited by ADT (competitive)
   enzyme: nitric-oxide synthase [Solanum lycopersicum], encoded by NOS

Genes (10): ASS1, argG, ARG1, ASL, argH, ARG4, NOS3, NOS1, NOS2, NOS
